# Acidic mammalian chitinase (gene CHIA, UniProt Q9BZP6, HMDBP01029); also called AMCase, Lung-specific protein TSA1902

Organism: Homo sapiens
Type: enzyme
EC: 3.2.1.14
Location: Isoform 3:Cytoplasm
General function: Involved in chitin binding
Specific function: Degrades chitin and chitotriose. May participate in the defense against nematodes, fungi and other pathogens. Plays a role in T-helper cell type 2 (Th2) immune response. Contributes to the response to IL-13 and inflammation in response to IL-13. Stimulates chemokine production by pulmonary epithelial cells. Protects lung epithelial cells against apoptosis and promotes phosphorylation of AKT1. Its function in the inflammatory response and in protecting cells against apoptosis is inhibited by allosamidin, suggesting that the function of this protein depends on carbohydrate binding.
Domains: CBM_14 (PF01607), Glyco_hydro_18 (PF00704)

## Reactions
reaction R01206 (experimental data)
Chitin + Water = N-Acetyl-D-glucosaminide + Chitin (experimental data; R02334)

## Associated metabolites
N-Acetyl-D-glucosamine; Water; Chitin; Allosamidin

## Pathways
Amino sugar and nucleotide sugar metabolism (map00520)

## Gene Ontology
Biological process: digestion; apoptotic process; immune response; chitin catabolic process; cell wall chitin metabolic process; polysaccharide catabolic process; positive regulation of chemokine secretion; production of molecular mediator involved in inflammatory response; response to acid; response to fungus
Cellular component: extracellular space; cytoplasm
Component: extracellular region
Function: polysaccharide binding; cation binding; binding; catalytic activity; hydrolase activity; pattern binding; hydrolase activity, acting on glycosyl bonds; hydrolase activity, hydrolyzing o-glycosyl compounds; ion binding; chitinase activity; chitin binding
Molecular function: lysozyme activity; chitinase activity; chitin binding; cation binding; carbohydrate binding
Process: chitin metabolic process; carbohydrate metabolic process; chitin catabolic process; metabolic process; aminoglycan catabolic process; primary metabolic process; polysaccharide metabolic process; polysaccharide catabolic process; aminoglycan metabolic process

## References
PMID 15489334, PMID 16710414, PMID 10548734, PMID 11085997, PMID 15192232, PMID 18824549, PMID 19342690, PMID 19241384, PMID 19435888